MNXR179891: R_Intracellular__S__3_Hydroxybutanoyl_CoA__transport_between_cytosol_and_peroxisome

Reaction: (3S)-3-hydroxybutanoyl-CoA (MNXM1105912) [side 1] = (3S)-3-hydroxybutanoyl-CoA (MNXM1105912) [side 2]
Mass and charge balanced. Transport between compartments.
Compounds:
- (3S)-3-hydroxybutanoyl-CoA (MNXM1105912; chebi:57316), C25H38N7O18P3S, charge -4, SMILES C[C@H](O)CC(=O)SCCNC(=O)CCNC(=O)[C@H](O)C(C)(C)COP(=O)([O-])OP(=O)([O-])OC[C@H]1O[C@@H](N2C=NC3=C2N=CN=C3N)[C@H](O)[C@@H]1OP(=O)([O-])[O-]

The same reaction in each source database:
- ModelSEED rxn31569 (R_Intracellular__S__3_Hydroxybutanoyl_CoA__transport_between_cytosol_and_peroxisome; R_Intracellular_S__3_Hydroxybutanoyl_CoA__transport; R_cxTrasport_C01144): (S)-3-Hydroxybutyryl-CoA [inside] = (S)-3-Hydroxybutyryl-CoA [outside]
